ZC3H14 (zinc finger CCCH-type containing 14)
Signalling relations curated in SPIKE. Organism: Homo sapiens.

Upstream: ATR regulates (effect not stated) ZC3H14 by phosphorylation. Stokes et al (Comb Lab) [Stokes 2007, PMID 18077418]
Upstream: ATM regulates (effect not stated) ZC3H14 by phosphorylation. Shelly [Matsuoka 2007, PMID 17525332]
Interacts with: EXOC7 (Y2H) [PMID 16189514, 17145710]; KRT20 (Y2H) [PMID 16189514, 17145710]